Reactions of EC class 2.1.1 outside named pathways (BKMS-react) (part 3 of 6)

245. 2 S-Adenosyl-L-methionine + Adenine in rRNA <=> 2 S-Adenosyl-L-homocysteine + N6-Dimethyladenine in rRNA
   enzyme: 16S rRNA (adenine1518-N6/adenine1519-N6)-dimethyltransferase (EC 2.1.1.182); 18S rRNA (adenine1779-N6/adenine1780-N6)-dimethyltransferase (EC 2.1.1.183); 23S rRNA (adenine2085-N6)-dimethyltransferase (EC 2.1.1.184)
   note: natural substrates, nucleotide
   ids: 
246. Carbapenem biosynthesis intermediate 1 <=> Carbapenem biosynthesis intermediate 2
   enzyme:  (EC 2.1.1)
   note: natural substrates
   ids: 
247. Carbapenem biosynthesis intermediate 2 <=> Carbapenem biosynthesis intermediate 5
   enzyme:  (EC 2.1.1)
   note: natural substrates
   ids: 
248. Protein glutamine + S-Adenosyl-L-methionine <=> Protein N5-methyl-L-glutamine + S-Adenosyl-L-homocysteine
   enzyme: peptide chain release factor N5-glutamine methyltransferase (EC 2.1.1.297); ribosomal protein L3 N5-glutamine methyltransferase (EC 2.1.1.298)
   note: natural substrates
   ids: 
249. S-Adenosyl-L-methionine + dTDP-4-oxo-6-deoxy-D-allose <=> S-Adenosyl-L-homocysteine + dTDP-4-oxo-5-C-methyl-L-rhamnose
   enzyme:  (EC 2.1.1)
   note: natural substrates
   ids: 
250. S-Adenosyl-L-methionine + dTDP-4-oxo-2,6-dideoxy-L-mannose <=> S-Adenosyl-L-homocysteine + dTDP-3-O-methyl-4-oxo-2,6-dideoxy-L-mannose
   enzyme:  (EC 2.1.1)
   note: natural substrates
   ids: 
251. S-Adenosyl-L-methionine + Protein-L-arginine <=> S-Adenosyl-L-homocysteine + Protein N(omega)-methyl-L-arginine
   enzyme: type I protein arginine methyltransferase (EC 2.1.1.319); type II protein arginine methyltransferase (EC 2.1.1.320); type III protein arginine methyltransferase (EC 2.1.1.321)
   note: natural substrates
   ids: 
252. S-Adenosyl-L-methionine + Protein N(omega)-methyl-L-arginine <=> S-Adenosyl-L-homocysteine + Protein N(omega),N(omega)-dimethyl-L-arginine
   enzyme: type I protein arginine methyltransferase (EC 2.1.1.319)
   note: natural substrates
   ids: 
253. S-Adenosyl-L-methionine + Protein N(omega)-methyl-L-arginine <=> S-Adenosyl-L-homocysteine + Protein N(omega),N(omega)'-dimethyl-L-arginine
   enzyme: type II protein arginine methyltransferase (EC 2.1.1.320)
   note: natural substrates
   ids: 
254. 2 S-Adenosyl-L-methionine + Protein-L-arginine <=> 2 S-Adenosyl-L-homocysteine + Protein N(omega),N(omega)-dimethyl-L-arginine
   enzyme: type I protein arginine methyltransferase (EC 2.1.1.319)
   note: natural substrates
   ids: 
255. 2 S-Adenosyl-L-methionine + Protein-L-arginine <=> 2 S-Adenosyl-L-homocysteine + Protein N(omega),N(omega)'-dimethyl-L-arginine
   enzyme: type II protein arginine methyltransferase (EC 2.1.1.320)
   note: natural substrates
   ids: 
256. S-Adenosyl-L-methionine + Protein-L-arginine <=> S-Adenosyl-L-homocysteine + Protein N5-methyl-L-arginine
   enzyme: type IV protein arginine methyltransferase (EC 2.1.1.322)
   note: natural substrates
   ids: 
257. S-Adenosyl-L-methionine + 3''-Amino-3''-deoxygentamicin A2 <=> S-Adenosyl-L-homocysteine + Gentamicin A
   enzyme:  (EC 2.1.1)
   note: natural substrates
   ids: 
258. Gentamicin A + Methylcobalamin + S-Adenosyl-L-methionine + H+ + e- <=> Gentamicin X2 + Cob(II)alamin + 5'-Deoxyadenosine + L-Methionine
   enzyme:  (EC 2.1.1)
   note: natural substrates
   ids: 
259. Gentamicin X2 + Methylcobalamin + S-Adenosyl-L-methionine + H+ + e- <=> Antibiotic G-418 + Cob(II)alamin + 5'-Deoxyadenosine + L-Methionine
   enzyme:  (EC 2.1.1)
   note: natural substrates
   ids: 
260. 3,4-Dihydro-7-hydroxy-2-methylene-3-oxo-2H-1,4-benzoxazine-5-carboxylate <=> 3,4-Dihydro-7-methoxy-2-methylene-3-oxo-2H-1,4-benzoxazine-5-carboxylic acid
   enzyme:  (EC 2.1.1)
   note: natural substrates
   ids: 
261. S-Adenosyl-L-methionine + 6-Methylsalicylyl-CoA <=> S-Adenosyl-L-homocysteine + 3,6-Dimethylsalicylyl-CoA
   enzyme:  (EC 2.1.1)
   note: natural substrates
   ids: 
262. 3,6,7,8-Tetrahydroxy-2-naphthoate <=> 3-Hydroxy-6,7,8-trimethoxy-2-naphthoate
   enzyme:  (EC 2.1.1)
   note: natural substrates
   ids: 
263. S-Adenosyl-L-methionine + Orsellinate-[acp] <=> S-Adenosyl-L-homocysteine + 2-Methoxyorsellinate-[acp]
   enzyme:  (EC 2.1.1)
   note: natural substrates
   ids: 
264. S-Adenosyl-L-methionine + 3-Hydroxy-5-iodo-2-methoxyorsellinate-[acp] <=> S-Adenosyl-L-homocysteine + 5-Iodo-2,3-dimethoxyorsellinate-[acp]
   enzyme:  (EC 2.1.1)
   note: natural substrates
   ids: 
265. NDP-2-amino-2,6-dideoxy-D-galactose <=> NDP-2-methylamino-2,6-dideoxy-D-galactose
   enzyme:  (EC 2.1.1)
   note: natural substrates
   ids: 
266. dTDP-4-amino-4,6-dideoxy-5-C-methyl-D-allose <=> dTDP-4-dimethylamino-4,6-dideoxy-5-C-methyl-D-allose
   enzyme:  (EC 2.1.1)
   note: natural substrates
   ids: 
267. dTDP-4-oxo-alpha-D-xylose <=> dTDP-3-methyl-4-oxo-alpha-D-ribopyranose
   enzyme:  (EC 2.1.1)
   note: natural substrates
   ids: 
268. S-Adenosyl-L-methionine + dTDP-L-rhamnose <=> S-Adenosyl-L-homocysteine + dTDP-3-O-methyl-beta-L-rhamnose
   enzyme:  (EC 2.1.1)
   note: natural substrates
   ids: 
269. S-Adenosyl-L-methionine + dTDP-4-amino-2,4-dideoxy-beta-L-xylose <=> S-Adenosyl-L-homocysteine + dTDP-4-methylamino-2,4-dideoxy-beta-L-xylose
   enzyme:  (EC 2.1.1)
   note: natural substrates
   ids: 
270. Narcotoline + S-Adenosyl-L-methionine <=> alpha-Narcotine + S-Adenosyl-L-homocysteine
   enzyme: 3-O-acetyl-4'-O-demethylpapaveroxine 4'-O-methyltransferase (EC 2.1.1.352)
   note: natural substrates
   ids: 
271. Cyclo(L-Trp-L-Phe) + S-Adenosyl-L-methionine <=> N-Methyl-cyclo(L-Trp-L-Phe) + S-Adenosyl-L-homocysteine
   enzyme:  (EC 2.1.1)
   note: natural substrates
   ids: 
272. S-Adenosyl-L-methionine + 2-Heptyl-4-hydroxyquinoline-N-oxide <=> S-Adenosyl-L-homocysteine + 2-Heptyl-1-methoxyquinolin-4(1H)-one
   enzyme: 2-heptyl-1-hydroxyquinolin-4(1H)-one methyltransferase (EC 2.1.1.374)
   note: natural substrates
   ids: 
273. Betaine + Co(I) corrinoid protein <=> N,N-Dimethylglycine + Methyl-Co(III) corrinoid protein
   enzyme: glycine betaine-corrinoid protein Co-methyltransferase (EC 2.1.1.376)
   note: natural substrates, protein
   ids: 
274. 2 S-Adenosyl-L-methionine + Protein-L-arginine + Reduced acceptor <=> S-Adenosyl-L-homocysteine + L-Methionine + 5'-Deoxyadenosine + Protein-(5S)-C-methyl-L-arginine + Acceptor
   enzyme: [methyl coenzyme M reductase]-L-arginine C-5-methyltransferase (EC 2.1.1.379)
   note: natural substrates, generic
   ids: 
275. L-Carnitine + Co(I) corrinoid protein <=> Methyl-Co(III) corrinoid protein + L-Norcarnitine
   enzyme: L-carnitine—corrinoid protein Co-methyltransferase (EC 2.1.1.383)
   note: natural substrates, protein
   ids: 
276. Methyl-Co(III) corrinoid protein + 5,6,7,8-Tetrahydromethanopterin <=> 5-Methyl-5,6,7,8-tetrahydromethanopterin + Co(I) corrinoid protein
   enzyme: [methyl-Co(III) methoxylated-aromatic-compound-specific corrinoid protein]—tetrahydromethanopterin methyltransferase (EC 2.1.1.384)
   note: natural substrates, protein
   ids: 
277. S-adenosyl-L-methionine + [protein] C-terminal S-farnesyl-L-cysteine = [protein] C-terminal S-farnesyl-L-cysteine methyl ester + S-adenosyl-L-homocysteine
   enzyme: protein-S-isoprenylcysteine O-methyltransferase (EC 2.1.1.100)
   note: natural substrates, protein
   ids: MetaCyc 2.1.1.100-RXN
278. S-adenosyl-L-methionine + [cytochrome c]-L-arginine = [cytochrome c]-Nomega-methyl-arginine + S-adenosyl-L-homocysteine + H+
   enzyme: type III protein arginine methyltransferase (EC 2.1.1.321)
   note: natural substrates, protein
   ids: MetaCyc 2.1.1.124-RXN
279. S-adenosyl-L-methionine + [histone]-L-arginine = S-adenosyl-L-homocysteine + [histone]-Nomega-methyl-arginine + H+
   enzyme: type III protein arginine methyltransferase (EC 2.1.1.321)
   note: natural substrates, protein
   ids: MetaCyc 2.1.1.125-RXN
280. S-adenosyl-L-methionine + [myelin basic protein]-L-arginine = S-adenosyl-L-homocysteine + [myelin basic protein]-Nomega-methyl-arginine + H+
   enzyme: type III protein arginine methyltransferase (EC 2.1.1.321)
   note: natural substrates, protein
   ids: MetaCyc 2.1.1.126-RXN
281. S-adenosyl-L-methionine + [phospholipid] olefinic fatty acid = [phospholipid] methylene fatty acid + S-adenosyl-L-homocysteine + H+
   enzyme: methylene-fatty-acyl-phospholipid synthase (EC 2.1.1.16)
   note: natural substrates
   ids: MetaCyc 2.1.1.16-RXN
282. S-adenosyl-L-methionine + [calmodulin] L-lysine = [calmodulin] N6-methyl-L-lysine + S-adenosyl-L-homocysteine + H+
   enzyme: calmodulin-lysine N-methyltransferase (EC 2.1.1.60)
   note: natural substrates
   ids: MetaCyc 2.1.1.60-RXN
283. O6-methylguanine in DNA + [protein]-L-cysteine = guanine in DNA + [protein]-S-methyl-L-cysteine
   enzyme: methylated-DNA-[protein]-cysteine S-methyltransferase (EC 2.1.1.63)
   note: natural substrates, nucleotide, protein
   ids: MetaCyc 2.1.1.63-RXN
284. 5,10-methylenetetrahydrofolate + uracil54 in tRNA + NADPH + H+ = tetrahydrofolate + 5-methyluracil54 in tRNA + NADP+
   enzyme: methylenetetrahydrofolate-tRNA-(uracil54-C5)-methyltransferase [NAD(P)H-oxidizing] (EC 2.1.1.74)
   note: natural substrates, nucleotide; natural substrates, generic, nucleotide
   ids: MetaCyc 2.1.1.74-RXN; BRENDA BR43916
285. 5,10-methylenetetrahydrofolate + uracil54 in tRNA + NADH + H+ = tetrahydrofolate + 5-methyluracil54 in tRNA + NAD+
   enzyme: methylenetetrahydrofolate-tRNA-(uracil54-C5)-methyltransferase [NAD(P)H-oxidizing] (EC 2.1.1.74)
   note: natural substrates, nucleotide
   ids: MetaCyc 2.1.1.74-RXN_WOP
286. S-adenosyl-L-methionine + [protein]-L-beta-isoaspartate = S-adenosyl-L-homocysteine + protein L-beta-isoaspartate alpha-methyl ester
   enzyme: protein-L-isoaspartate(D-aspartate) O-methyltransferase (EC 2.1.1.77)
   note: natural substrates, protein
   ids: MetaCyc 2.1.1.77-RXN
287. S-adenosyl-L-methionine + [protein]-L-histidine = S-adenosyl-L-homocysteine + [protein] Ntau-methyl-histidine + H+
   enzyme: protein-histidine N-methyltransferase (EC 2.1.1.85)
   note: natural substrates, protein
   ids: MetaCyc 2.1.1.85-RXN
288. methanol + Coalpha-[alpha-(5-hydroxybenzimidazolyl)]-cob(I)amide + H+ = Coalpha-[alpha-(5-hydroxybenzimidazolyl)]-Cobeta-methylcob(III)amide + H2O
   enzyme: methanol-corrinoid protein Co-methyltransferase (EC 2.1.1.90)
   note: natural substrates
   ids: MetaCyc 2.1.1.90-RXN
289. S-adenosyl-L-methionine + [protein]-alpha-L-glutamate = S-adenosyl-L-homocysteine + [protein]-L-glutamate-O5-methyl-ester
   enzyme: protein-glutamate O-methyltransferase (EC 2.1.1.80)
   note: natural substrates, protein
   ids: MetaCyc CHER-RXN
290. S-adenosyl-L-methionine + 2-methylpropanaloxime = H+ + S-adenosyl-L-homocysteine + 2-methylpropanal O-methyloxime
   enzyme: isobutyraldoxime O-methyltransferase (EC 2.1.1.91)
   note: natural substrates
   ids: MetaCyc ISOBUTYRALDOXIME-O-METHYLTRANSFERASE-RXN
291. S-adenosyl-L-methionine + 2-demethylmenaquinone = menaquinone + S-adenosyl-L-homocysteine + H+
   enzyme:  (EC 2.1.1)
   note: natural substrates
   ids: MetaCyc RXN-10881
292. S-adenosyl-L-methionine + 2-demethylmenaquinol = menaquinol + S-adenosyl-L-homocysteine + H+
   enzyme: demethylmenaquinone methyltransferase (EC 2.1.1.163)
   note: natural substrates
   ids: MetaCyc RXN-11046
293. 31-norcycloartenol + methylated methyl donor = cycloartenol + demethylated methyl donor
   enzyme:  (EC 2.1.1)
   note: natural substrates, generic
   ids: MetaCyc RXN-11875
294. 4alpha-methyl-5alpha-cholesta-7,24-dien-3beta-ol + demethylated methyl donor = 5alpha-cholesta-7,24-dien-3beta-ol + methylated methyl donor
   enzyme:  (EC 2.1.1)
   note: natural substrates, generic
   ids: MetaCyc RXN-11886
295. S-adenosyl-L-methionine + demethyldehydrophos = dehydrophos + S-adenosyl-L-homocysteine + H+
   enzyme:  (EC 2.1.1.M5)
   note: natural substrates
   ids: MetaCyc RXN-12013
296. S-adenosyl-L-methionine + [phosphatase 2A protein] C-terminal L-leucine = S-adenosyl-L-homocysteine + [phosphatase 2A protein] C-terminal L-leucine methyl ester
   enzyme: [phosphatase 2A protein]-leucine-carboxy methyltransferase (EC 2.1.1.233)
   note: natural substrates, protein
   ids: MetaCyc RXN-12317
297. S-adenosyl-L-methionine + N2 dimethylguanine26/guanine27 in tRNA = N2-dimethylguanine26/N2-methylguanine27 + S-adenosyl-L-homocysteine + H+
   enzyme: tRNA (guanine26-N2/guanine27-N2)-dimethyltransferase (EC 2.1.1.215)
   note: This reaction is part of the overall reaction  |FRAME: RXN-12382|.; natural substrates, nucleotide
   ids: MetaCyc RXN-12380
298. S-adenosyl-L-methionine + guanine26/guanine27 in tRNA = N2-dimethylguanine26/N2-dimethylguanine27 + S-adenosyl-L-homocysteine + H+
   enzyme: tRNA (guanine26-N2/guanine27-N2)-dimethyltransferase (EC 2.1.1.215)
   note: natural substrates, nucleotide
   ids: MetaCyc RXN-12382
299. S-adenosyl-L-methionine + N terminal N,N-dimethyl-(A/S)PK-[protein] = S-adenosyl-L-homocysteine + N terminal N,N,N-trimethyl-(A/S)PK-[protein]
   enzyme:  (EC 2.1.1)
   note: The enzyme specifically catalyses mono- or di-methylation (Ala, Ser or Pro) or tri-methylation (Ala or Ser) of the exposed α-amino group in the [Ala/Pro/Ser]-Pro-Lys motif. The protein from Saccharomyces cerevisiae shows the highest activity towards the Pro-Pro-Lys-motif [1]. The Pro-Lys in positions 2-3 cannot be exchanged for other amino acids |CITS: [20481588][20668449]|.; natural substrates, protein
   ids: MetaCyc RXN-12891
300. S-adenosyl-L-methionine + N-terminal-(A/S)PK-[protein] = S-adenosyl-L-homocysteine + N terminal N,N,N-trimethyl-(A/S)PK-[protein] + H+
   enzyme: protein N-terminal methyltransferase (EC 2.1.1.244)
   note: natural substrates, protein
   ids: MetaCyc RXN-13225
301. S-adenosyl-L-methionine + N-terminal-PPK-[protein] = S-adenosyl-L-homocysteine + N terminal N,N-dimethyl-PPK-[protein] + H+
   enzyme: protein N-terminal methyltransferase (EC 2.1.1.244)
   note: natural substrates, protein
   ids: MetaCyc RXN-13226
302. S-adenosyl-L-methionine + [fructose-bisphosphate aldolase]-lysine = S-adenosyl-L-homocysteine + [fructose-bisphosphate aldolase]-N6,N6,N6-trimethyl-L-lysine + H+
   enzyme: [fructose-bisphosphate aldolase]-lysine N-methyltransferase (EC 2.1.1.259)
   note: natural substrates, protein
   ids: MetaCyc RXN-13588
303. S-adenosyl-L-methionine + dTDP-3-amino-4-dehydro-2,3,6-trideoxy-alpha-D-glucose = S-adenosyl-L-homocysteine + dTDP-3-N-methylamino-4-oxo-2,3,6-trideoxy-alpha-D-glucose + H+
   enzyme:  (EC 2.1.1)
   note: natural substrates
   ids: MetaCyc RXN-13657
304. S-adenosyl-L-methionine + dTDP-3-N-methylamino-4-oxo-2,3,6-trideoxy-alpha-D-glucose = S-adenosyl-L-homocysteine + dTDP-3-N,N-dimethylamino-4-oxo-2,3,6-trideoxy-alpha-D-glucose + H+
   enzyme:  (EC 2.1.1)
   note: natural substrates
   ids: MetaCyc RXN-13658
305. S-adenosyl-L-methionine + resorcinol = S-adenosyl-L-homocysteine + H+ + 3-methoxyphenol
   enzyme:  (EC 2.1.1)
   note: natural substrates
   ids: MetaCyc RXN-14163
306. S-adenosyl-L-methionine + 4-demethylwyosine37 in tRNAPhe = wyosine37 in tRNAPhe + S-adenosyl-L-homocysteine + H+
   enzyme:  (EC 2.1.1)
   note: natural substrates, nucleotide
   ids: MetaCyc RXN-14529
307. S-adenosyl-L-methionine + wyosine37 in tRNAPhe = 7-methylwyosine37 in tRNAPhe + S-adenosyl-L-homocysteine + H+
   enzyme:  (EC 2.1.1)
   note: natural substrates, nucleotide
   ids: MetaCyc RXN-14530
308. S-adenosyl-L-methionine + 7-(2-hydroxy-3-amino-3-carboxypropyl)-wyosine37 in tRNAPhe = 7-[4-methoxy-(2-hydroxy-3-amino-3-carboxypropyl)]-wyosine37 in tRNAPhe + S-adenosyl-L-homocysteine
   enzyme: tRNAPhe [7-(3-amino-3-carboxypropyl)wyosine37-O]-methyltransferase (EC 2.1.1.290)
   note: natural substrates, nucleotide
   ids: MetaCyc RXN-14539
309. S-adenosyl-L-methionine + 7,8,4'-trihydroxyflavone = H+ + S-adenosyl-L-homocysteine + 7,4'-dihydroxy, 8-methoxyflavone
   enzyme:  (EC 2.1.1)
   note: natural substrates
   ids: MetaCyc RXN-14658
310. S-adenosyl-L-methionine + cirsiliol = H+ + S-adenosyl-L-homocysteine + cirsilineol
   enzyme:  (EC 2.1.1)
   note: natural substrates
   ids: MetaCyc RXN-14659
311. S-adenosyl-L-methionine + 8-hydroxy-7-methoxy-flavone = H+ + S-adenosyl-L-homocysteine + 7,8-dimethoxy-flavone
   enzyme:  (EC 2.1.1)
   note: natural substrates
   ids: MetaCyc RXN-14660
312. S-adenosyl-L-methionine + scutellarein 7-methyl ether = salvigenin + S-adenosyl-L-homocysteine + H+
   enzyme:  (EC 2.1.1)
   note: It is not known whether the compound is first methylated on the hydroxyl group at position 6 of the A ring or 4' of the B ring of |FRAME: CPD-15630| |CITS: [23184958]|.; natural substrates
   ids: MetaCyc RXN-14749
313. S-adenosyl-L-methionine + [release factor]-L-glutamine = [release factor]-N5-methyl-L-glutamine + S-adenosyl-L-homocysteine + H+
   enzyme: peptide chain release factor N5-glutamine methyltransferase (EC 2.1.1.297)
   note: natural substrates, protein
   ids: MetaCyc RXN-14992
314. S-adenosyl-L-methionine + N-terminal-(A/S/P)PK-[protein] = S-adenosyl-L-homocysteine + N-terminal-N-methyl-(A/S/P)PK-[protein] + H+
   enzyme: protein N-terminal monomethyltransferase (EC 2.1.1.299)
   note: natural substrates, protein
   ids: MetaCyc RXN-15120
315. S-adenosyl-L-methionine + 7-deoxyloganetate = 7-deoxyloganetin + S-adenosyl-L-homocysteine
   enzyme:  (EC 2.1.1)
   note: natural substrates
   ids: MetaCyc RXN-15238
316. S-adenosyl-L-methionine + CpG site = 5-methyl-CpG site + S-adenosyl-L-homocysteine + H+
   enzyme:  (EC 2.1.1)
   note: natural substrates
   ids: MetaCyc RXN-15656
317. S-adenosyl-L-methionine + guanine1575 in 18S tRNA = S-adenosyl-L-homocysteine + N7-methylguanine1575 in 18S rRNA
   enzyme: 18S rRNA (guanine1575-N7)-methyltransferase (EC 2.1.1.309)
   note: natural substrates, nucleotide
   ids: MetaCyc RXN-15842
318. S-adenosyl-L-methionine + mercaptohistidine = ovothiol + S-adenosyl-L-homocysteine + H+
   enzyme:  (EC 2.1.1)
   note: natural substrates
   ids: MetaCyc RXN-15847
319. S-adenosyl-L-methionine + [trehalose-phosphate-synthase]-L-cysteine = S-adenosyl-L-homocysteine + [trehalose-6-phosphate synthase]-S-methyl-L-cysteine + H+
   enzyme: [trehalose-6-phosphate synthase]-L-cysteine S-methyltransferase (EC 2.1.1.318)
   note: natural substrates, protein
   ids: MetaCyc RXN-16429
320. S-adenosyl-L-methionine + chondrochloren A = chondrochloren B + S-adenosyl-L-homocysteine + H+
   enzyme:  (EC 2.1.1.M7)
   note: natural substrates
   ids: MetaCyc RXN-17065
321. S-adenosyl-L-methionine + N-acetyldemethyl-L-phosphinothricin + reduced two electron carrier = N-acetylphosphinothricin + 5'-deoxyadenosine + L-methionine + S-adenosyl-L-homocysteine + H+ + oxidized electron carrier
   enzyme: N-acetyldemethylphosphinothricin P-methyltransferase (EC 2.1.1.326)
   note: natural substrates, generic
   ids: MetaCyc RXN-17199
322. S-adenosyl-L-methionine + cob(I)alamin = methylcob(III)alamin + S-adenosyl-L-homocysteine
   enzyme:  (EC 2.1.1)
   note: natural substrates
   ids: MetaCyc RXN-17200
323. S-adenosyl-L-methionine + C31-phthiotriol = S-adenosyl-L-homocysteine + C32-phthiocerol A + H+
   enzyme:  (EC 2.1.1.M12)
   note: natural substrates
   ids: MetaCyc RXN-17208
324. S-adenosyl-L-methionine + phenolphthiotriol = S-adenosyl-L-homocysteine + phenolphthiocerol + H+
   enzyme:  (EC 2.1.1.M12)
   note: natural substrates
   ids: MetaCyc RXN-17241
325. S-adenosyl-L-methionine + phthiotriol = S-adenosyl-L-homocysteine + phthiocerol + H+
   enzyme:  (EC 2.1.1.M12)
   note: natural substrates
   ids: MetaCyc RXN-17243
326. S-adenosyl-L-methionine + 3-(1-hydroxyethyl) chlorophyllide d = S-adenosyl-L-homocysteine + bacteriochlorophyllide c + H+
   enzyme: bacteriochlorophyllide d C-20 methyltransferase (EC 2.1.1.333)
   note: natural substrates
   ids: MetaCyc RXN-17449
327. tetrahydromethanopterin + [methyl-Co(III) corrinoid Fe-S protein] = N5-methyltetrahydromethanopterin + [Co(I) corrinoid Fe-S protein] + H+
   enzyme: 5-methyltetrahydrosarcinapterin:corrinoid/iron-sulfur protein Co-methyltransferase (EC 2.1.1.245)
   note: natural substrates, protein
   ids: MetaCyc RXN-17760
328. DNA methyl phosphotriester + [protein]-L-cysteine = deoxyribonucleate + [protein]-S-methyl-L-cysteine + H+
   enzyme:  (EC 2.1.1.M37)
   note: natural substrates, nucleotide, protein
   ids: MetaCyc RXN-17823
329. O4-methylthymine in DNA + [protein]-L-cysteine = thymine in DNA + [protein]-S-methyl-L-cysteine
   enzyme: methylated-DNA-[protein]-cysteine S-methyltransferase (EC 2.1.1.63)
   note: natural substrates, nucleotide, protein
   ids: MetaCyc RXN-17824
330. S-adenosyl-L-methionine + menaquinone-8 + reduced flavodoxin = 8-methylmenaquinone-8 + S-adenosyl-L-homocysteine + L-methionine + 5'-deoxyadenosine + oxidized flavodoxin + H+
   enzyme: menaquinone C8-methyltransferase (EC 2.1.1.350)
   note: natural substrates, generic
   ids: MetaCyc RXN-18517
331. S-adenosyl-L-methionine + 2-demethylmenaquinone-8 + reduced flavodoxin = 2-demethyl-8-methylmenaquinone-8 + S-adenosyl-L-homocysteine + L-methionine + 5'-deoxyadenosine + oxidized flavodoxin + H+
   enzyme: menaquinone C8-methyltransferase (EC 2.1.1.350)
   note: natural substrates, generic
   ids: MetaCyc RXN-18519
332. S-adenosyl-L-methionine + adenine in a U6 snRNA = S-adenosyl-L-homocysteine + N6-methyladenine in a U6 snRNA + H+
   enzyme: U6 snRNA m6A methyltransferase (EC 2.1.1.346)
   note: natural substrates
   ids: MetaCyc RXN-18779
333. S-adenosyl-L-methionine + 2,4-dibromo-6-(2,4-dibromo-6-hydroxyphenoxy)phenol = S-adenosyl-L-homocysteine + 3,5-dibromo-2-(3,5-dibromo-2-methoxyphenoxy)phenol + H+
   enzyme:  (EC 2.1.1)
   note: natural substrates
   ids: MetaCyc RXN-19105
334. S-adenosyl-L-methionine + 3,5-dibromo-2-(2,4-dibromophenoxy)phenol = S-adenosyl-L-homocysteine + 1,5-dibromo-2-(2,4-dibromophenoxy)-3-methoxybenzene
   enzyme:  (EC 2.1.1)
   note: natural substrates
   ids: MetaCyc RXN-19106
335. S-adenosyl-L-methionine + 2,4-dibromo-6-(2,4-dibromophenoxy)phenol = S-adenosyl-L-homocysteine + 1,5-dibromo-3-(2,4-dibromophenoxy)-2-methoxybenzene
   enzyme:  (EC 2.1.1)
   note: natural substrates
   ids: MetaCyc RXN-19107
336. S-adenosyl-L-methionine + psilocybin = S-adenosyl-L-homocysteine + aeruginascin + H+
   enzyme:  (EC 2.1.1)
   note: natural substrates
   ids: MetaCyc RXN-19123
337. S-adenosyl-L-methionine + welwitindolinone B isothiocyanate = S-adenosyl-L-homocysteine + N-methylwelwitindolinone B isothiocyanate + H+
   enzyme:  (EC 2.1.1.M44)
   note: natural substrates
   ids: MetaCyc RXN-19291
338. S-adenosyl-L-methionine + welwitindolinone C isothiocyanate = S-adenosyl-L-homocysteine + N-methylwelwitindolinone C isothiocyanate + H+
   enzyme:  (EC 2.1.1.M44)
   note: natural substrates
   ids: MetaCyc RXN-19292
339. S-adenosyl-L-methionine + 1,6-didemethyltoxoflavin = 6-demethyltoxoflavin + S-adenosyl-L-homocysteine + H+
   enzyme:  (EC 2.1.1.M46)
   note: natural substrates
   ids: MetaCyc RXN-19533
340. S-adenosyl-L-methionine + indol-3-ylmethylcarbamodithiolate = S-adenosyl-L-homocysteine + brassinin + H+
   enzyme:  (EC 2.1.1)
   note: natural substrates
   ids: MetaCyc RXN-19579
341. S-adenosyl-L-methionine + (-)-catechin = S-adenosyl-L-homocysteine + (-)-3'-methylcatechin + H+
   enzyme: flavone 3'-O-methyltransferase (EC 2.1.1.42)
   note: natural substrates
   ids: MetaCyc RXN-19656
342. S-adenosyl-L-methionine + (R)-norlaudanosoline = S-adenosyl-L-homocysteine + (R)-laudanosoline + H+
   enzyme: amine N-methyltransferase (EC 2.1.1.49)
   note: natural substrates
   ids: MetaCyc RXN-19910
343. S-adenosyl-L-methionine + glutathione = S-methylglutathione + S-adenosyl-L-homocysteine + H+
   enzyme:  (EC 2.1.1)
   note: natural substrates
   ids: MetaCyc RXN-19922
344. S-adenosyl-L-methionine + ajmaline = S-adenosyl-L-homocysteine + Nbeta-methylajmaline
   enzyme:  (EC 2.1.1.M49)
   note: natural substrates
   ids: MetaCyc RXN-19989
345. S-adenosyl-L-methionine + norajmaline = S-adenosyl-L-homocysteine + Nbeta-methylnorajmaline
   enzyme:  (EC 2.1.1.M49)
   note: natural substrates
   ids: MetaCyc RXN-19990
346. dimethyl sulfide + demethylated methyl donor = methanethiol + methylated methyl donor
   enzyme:  (EC 2.1.1.M50)
   note: natural substrates, generic
   ids: MetaCyc RXN-20087
347. S-adenosyl-L-methionine + (S)-norcoclaurine = S-adenosyl-L-homocysteine + (S)-isococlaurine + H+
   enzyme:  (EC 2.1.1)
   note: natural substrates
   ids: MetaCyc RXN-20170
348. S-adenosyl-L-methionine + protostreptovaricin I = S-adenosyl-L-homocysteine + protostreptovaricin II + H+
   enzyme:  (EC 2.1.1)
   note: natural substrates
   ids: MetaCyc RXN-20262
349. S-adenosyl-L-methionine + L-2,3-diaminopropanoate = S-adenosyl-L-homocysteine + 3-(methylamino)-L-alanine + H+
   enzyme:  (EC 2.1.1)
   note: natural substrates
   ids: MetaCyc RXN-21300
350. S-adenosyl-L-methionine + (S)-cathinone = S-adenosyl-L-homocysteine + (S)-N-methylcathinone + H+
   enzyme:  (EC 2.1.1.M76)
   note: natural substrates
   ids: MetaCyc RXN-21530
351. S-adenosyl-L-methionine + 5'-(5'-triphosphoguanosine)-AACA-[mRNA] = S-adenosyl-L-homocysteine + 5'-(N7-methyl'-(5'-triphosphoguanosine)-AACA-[mRNA] + H+
   enzyme: NNS virus cap methyltransferase (EC 2.1.1.375)
   note: natural substrates, nucleotide
   ids: MetaCyc RXN-21823
352. S-adenosyl-L-methionine + campesterol = S-adenosyl-L-homocysteine + sitosterol + H+
   enzyme:  (EC 2.1.1)
   note: natural substrates
   ids: MetaCyc RXN-21838
353. S-adenosyl-L-methionine + 2-heptyl-1-hydroxy-4(1H)-quinolinone = S-adenosyl-L-homocysteine + 2-heptyl-1-methoxyquinolin-4(1H)-one + H+
   enzyme: 2-heptyl-1-hydroxyquinolin-4(1H)-one methyltransferase (EC 2.1.1.374)
   note: natural substrates
   ids: MetaCyc RXN-22019
354. S-adenosyl-L-methionine + 3-methyl-1-oxo-2-[3-oxo-3-(pyrrolidin-1-yl)propyl]-1,5-dihydrobenzo[4,5]imidazo[1,2-a]pyridine-4-carbonitrile = 3-methyl-1-oxo-2-[3-oxo-3-(pyrrolidin-1-yl)propyl]-N-methyl-1,5-dihydrobenzo[4,5]imidazo[1,2-a]pyridine-4-carbonitrile + S-adenosyl-L-homocysteine + H+
   enzyme:  (EC 2.1.1)
   note: natural substrates
   ids: MetaCyc RXN-22020
355. [methyl-Co(III) corrinoid Fe-S protein] + L-homocysteine = [Co(I) corrinoid Fe-S protein] + L-methionine + H+
   enzyme:  (EC 2.1.1.M85)
   note: natural substrates, protein
   ids: MetaCyc RXN-22105
356. S-adenosyl-L-methionine + chalinasterol = S-adenosyl-L-homocysteine + fucosterol + H+
   enzyme:  (EC 2.1.1)
   note: natural substrates
   ids: MetaCyc RXN-22195
357. S-adenosyl-L-methionine + N-terminal L-phenylalanyl-[type IV prepilin] = S-adenosyl-L-homocysteine + N-terminal N-methyl-L-phenylalanyl-[type IV prepilin] + H+
   enzyme:  (EC 2.1.1)
   note: natural substrates, protein
   ids: MetaCyc RXN-22302
358. S-adenosyl-L-methionine + roxarsone (III)-glutathione complex + H2O + reduced thioredoxin = S-adenosyl-L-homocysteine + methylroxarsone (III) + glutathione + oxidized thioredoxin
   enzyme: arsenite methyltransferase (EC 2.1.1.137)
   note: natural substrates, generic
   ids: MetaCyc RXN-22358
359. S-adenosyl-L-methionine + HAPA (III)-glutathione complex + H2O + reduced thioredoxin = S-adenosyl-L-homocysteine + (3-amino-4-hydroxyphenyl)(methyl)arsinous acid + glutathione + oxidized thioredoxin + H+
   enzyme: arsenite methyltransferase (EC 2.1.1.137)
   note: natural substrates, generic
   ids: MetaCyc RXN-22363
360. 3-methoxybenzoate + [Co(I) methoxylated-aromatic-compound-specific corrinoid protein] + H+ = 3-hydroxybenzoate + [methyl-Co(III) methoxylated-aromatic-compound-specific corrinoid protein]
   enzyme: methoxylated aromatic compound—corrinoid protein Co-methyltransferase (EC 2.1.1.382)
   note: natural substrates, protein
   ids: MetaCyc RXN-22563
361. 4-methoxybenzoate + [Co(I) methoxylated-aromatic-compound-specific corrinoid protein] + H+ = 4-hydroxybenzoate + [methyl-Co(III) methoxylated-aromatic-compound-specific corrinoid protein]
   enzyme: methoxylated aromatic compound—corrinoid protein Co-methyltransferase (EC 2.1.1.382)
   note: natural substrates, protein
   ids: MetaCyc RXN-22564
362. guaiacol + [Co(I) methoxylated-aromatic-compound-specific corrinoid protein] + H+ = catechol + [methyl-Co(III) methoxylated-aromatic-compound-specific corrinoid protein]
   enzyme: methoxylated aromatic compound—corrinoid protein Co-methyltransferase (EC 2.1.1.382)
   note: natural substrates, protein
   ids: MetaCyc RXN-22567
363. 2-methoxyhydroquinone + [Co(I) methoxylated-aromatic-compound-specific corrinoid protein] + H+ = hydroxyquinol + [methyl-Co(III) methoxylated-aromatic-compound-specific corrinoid protein]
   enzyme: methoxylated aromatic compound—corrinoid protein Co-methyltransferase (EC 2.1.1.382)
   note: natural substrates, protein
   ids: MetaCyc RXN-22568
364. vanillate + [Co(I) methoxylated-aromatic-compound-specific corrinoid protein] + H+ = protocatechuate + [methyl-Co(III) methoxylated-aromatic-compound-specific corrinoid protein]
   enzyme: methoxylated aromatic compound—corrinoid protein Co-methyltransferase (EC 2.1.1.382)
   note: natural substrates, protein
   ids: MetaCyc RXN-22571
365. syringate + [Co(I) methoxylated-aromatic-compound-specific corrinoid protein] + H+ = 3-O-methylgallate + [methyl-Co(III) methoxylated-aromatic-compound-specific corrinoid protein]
   enzyme: methoxylated aromatic compound—corrinoid protein Co-methyltransferase (EC 2.1.1.382)
   note: natural substrates, protein
   ids: MetaCyc RXN-22572
366. veratrole + [Co(I) methoxylated-aromatic-compound-specific corrinoid protein] + H+ = guaiacol + [methyl-Co(III) methoxylated-aromatic-compound-specific corrinoid protein]
   enzyme: methoxylated aromatic compound—corrinoid protein Co-methyltransferase (EC 2.1.1.382)
   note: natural substrates, protein
   ids: MetaCyc RXN-22573
367. S-adenosyl-L-methionine + GDGT-0 = S-adenosyl-L-homocysteine + BDGT-0 + H+
   enzyme:  (EC 2.1.1)
   note: natural substrates
   ids: MetaCyc RXN-22867
368. S-adenosyl-L-methionine + BDGT-0 = S-adenosyl-L-homocysteine + PDGT-0 + H+
   enzyme:  (EC 2.1.1)
   note: natural substrates
   ids: MetaCyc RXN-22868
369. S-adenosyl-L-methionine + GDGT-1 = S-adenosyl-L-homocysteine + BDGT-1 + H+
   enzyme:  (EC 2.1.1)
   note: natural substrates
   ids: MetaCyc RXN-22869
370. S-adenosyl-L-methionine + BDGT-1 = S-adenosyl-L-homocysteine + PDGT-1 + H+
   enzyme:  (EC 2.1.1)
   note: natural substrates
   ids: MetaCyc RXN-22870
371. S-adenosyl-L-methionine + GDGT-2 = S-adenosyl-L-homocysteine + BDGT-2 + H+
   enzyme:  (EC 2.1.1)
   note: natural substrates
   ids: MetaCyc RXN-22871
372. S-adenosyl-L-methionine + BDGT-2 = S-adenosyl-L-homocysteine + PDGT-2 + H+
   enzyme:  (EC 2.1.1)
   note: natural substrates
   ids: MetaCyc RXN-22872
373. S-adenosyl-L-methionine + pseudouridine in rRNA = S-adenosyl-L-homocysteine + N1-methyl-pseudouridine in rRNA + H+
   enzyme: rRNA small subunit pseudouridine methyltransferase Nep1 (EC 2.1.1.260)
   note: natural substrates, nucleotide
   ids: MetaCyc RXN-22909
374. S-adenosyl-L-methionine + talamine = 3-N-methyltalamine + S-adenosyl-L-homocysteine + H+
   enzyme:  (EC 2.1.1)
   note: natural substrates
   ids: MetaCyc RXN-23145
375. S-adenosyl-L-methionine + leporin B = leporin A + S-adenosyl-L-homocysteine + H+
   enzyme:  (EC 2.1.1)
   note: The enzyme catalyzing this transformation is not known as of 2022.; natural substrates
   ids: MetaCyc RXN-23168
376. S-adenosyl-L-methionine + [sRNA]-3'-end ribonucleotide = S-adenosyl-L-homocysteine + [sRNA]-3'-end 2'-O-methylated ribonucleotide + H+
   enzyme:  (EC 2.1.1.id)
   note: natural substrates, nucleotide
   ids: MetaCyc RXN-23262
377. S-adenosyl-L-methionine + (S)-tetrahydropalmatine = (S)-N-methyltetrahydropalmatine + S-adenosyl-L-homocysteine
   enzyme: (S)-tetrahydroprotoberberine N-methyltransferase (EC 2.1.1.122)
   note: natural substrates
   ids: MetaCyc RXN-23319
378. S-adenosyl-L-methionine + cobalt-precorrin-2 = S-adenosyl-L-homocysteine + cobalt-precorrin-3
   enzyme: cobalt-factor II C20-methyltransferase (EC 2.1.1.151)
   note: Involved in the anaerobic biosynthesis of vitamin B12.; natural substrates
   ids: MetaCyc RXN-8760
379. S-adenosyl-L-methionine + adenine in rRNA = N6,N6-dimethyladenine in rRNA + S-adenosyl-L-homocysteine + H+
   enzyme:  (EC 2.1.1)
   note: natural substrates, nucleotide
   ids: MetaCyc RXN0-5437
380. S-adenosyl-L-methionine + N6-L-threonylcarbamoyladenine37 in tRNA = N6-methyl-threonylcarbamoyladenosine 37 in tRNA + S-adenosyl-L-homocysteine + H+
   enzyme:  (EC 2.1.1)
   note: natural substrates, nucleotide
   ids: MetaCyc RXN0-7114
381. S-adenosyl-L-methionine + 5-(methoxycarbonylmethoxy)uridine34 in tRNA = S-adenosyl-L-homocysteine + 5-(methoxycarbonylmethoxy)-2'-O-methyluridine34 in tRNA + H+
   enzyme:  (EC 2.1.1.M27)
   note: natural substrates, nucleotide
   ids: MetaCyc RXN0-7168
382. S-adenosyl-L-methionine + [phospholipid]-palmitoleate = [phospholipid]-8-(2-hexylcyclopropyl)octanoate + S-adenosyl-L-homocysteine + H+
   enzyme: cyclopropane-fatty-acyl-phospholipid synthase (EC 2.1.1.79)
   note: natural substrates
   ids: MetaCyc RXN1G01-65
383. S-adenosyl-L-methionine + (2R,3S)-3-isopropylmalate = (2S,3R)-3-hydroxy-2-isopropyl-4-methoxy-4-oxobutanoate + S-adenosyl-L-homocysteine
   enzyme: trans-aconitate 3-methyltransferase (EC 2.1.1.145)
   note: natural substrates
   ids: MetaCyc RXN3O-9965
384. S-adenosyl-L-methionine + (R)-nicotine = (R)-nicotine isomethonium ion + S-adenosyl-L-homocysteine
   enzyme: amine N-methyltransferase (EC 2.1.1.49)
   note: natural substrates
   ids: MetaCyc RXN66-82
385. dimethylsulfide + coenzyme M = methyl-CoM + methanethiol
   enzyme: methylated-thiol-coenzyme M methyltransferase (EC 2.1.1.251)
   note: natural substrates
   ids: BRENDA BS417933
386. 5,10-methylenetetrahydrofolate + dUMP + FADH2 + O2 = dTMP + tetrahydrofolate + FAD + H2O2
   enzyme: thymidylate synthase (FAD) (EC 2.1.1.148)
   note: natural substrates
   ids: BRENDA BS398698
387. 5,10-methylentetrahydrofolate + uracil1939 in 23S rRNA + FADH2 = tetrahydrofolate + 5-methyluracil1939 in 23S rRNA + FAD
   enzyme: methylentetrahydrofolate-tRNA-(uracil1939-C5)-methyltransferase (FADH2-oxidizing) (EC 2.1.1.B117)
   note: natural substrates, generic, nucleotide
   ids: BRENDA BR51552
388. 2-(dimethylsulfonio)propanoate + tetrahydrofolate = 2-(methylsulfanyl)propanoate + 5-methyltetrahydrofolate
   enzyme: dimethylsulfoniopropionate demethylase (EC 2.1.1.269)
   note: natural substrates
   ids: BRENDA BS403406
389. a [methyl-Co(III) glycine betaine-specific corrinoid protein] + tetrahydrofolate = a [Co(I) glycine betaine-specific corrinoid protein] + 5-methyltetrahydrofolate
   enzyme: [methyl-Co(III) glycine betaine-specific corrinoid protein]-tetrahydrofolate methyltransferase (EC 2.1.1.378)
   note: natural substrates, generic
   ids: BRENDA BR53281
390. a [methyl-Co(III) methoxylated-aromatic-compound-specific corrinoid protein] + tetrahydrofolate = N5-methyltetrahydrofolate + a [Co(I) methoxylated-aromatic-compound-specific corrinoid protein]
   enzyme: [methyl-Co(III) methoxylated-aromatic-compound-specific corrinoid protein]—tetrahydrofolate methyltransferase (EC 2.1.1.385)
   note: natural substrates
   ids: BRENDA BR53465
391. methylmercaptopropionate + coenzyme M = methyl-CoM + mercaptopropionate
   enzyme: methylated-thiol-coenzyme M methyltransferase (EC 2.1.1.251)
   note: natural substrates
   ids: BRENDA BS418008